# Alternative Complement Pathway (SMP0063815, PW064820)

Organism: Homo sapiens
Category: Protein Pathway / Immunological; Pathogen-Activated Signaling; Stress-Activated Signaling; Cellular Response

## Summary
The alternative complement pathway is one of the three complement pathways, the other two being classical and lectin. These pathways work innately to opsonize pathogens and kill them. The alternative pathway is activated with the complement C3 protein is cleaved spontaneously in the blood. The C3b component is then free to covalently bond to the surface of pathogens or apoptotic cells, acting as a tag for other parts of the immune system. Complement factor B is cleaved into factors Ba and Bb, and factor Bb can then bind to complement factor C3b on the surface of the pathogen along with a water molecule. This complex is known as fluid-phase C3 convertase, and it cleaves many more C3 proteins into C3a and C3b. Properdin is another compound that is important for complement activation, and it binds to the C3bBb complex, stabilizing it and forming the C3bBbP complex. This complex then can bind another C3b protein, and it then functions as a C5 convertase, splitting C5 into C5a and C5b. At this point, the remainder of the pathway is the same between the alternative and classical pathways. The complement C5b protein binds to and forms a complex with component C6, followed by C7, C8 and C9. Multiple molecules of C9 end up binding to this complex, and this is what forms the membrane attack complex pore that allows for uncontrolled diffusion of the cell’s contents, and if enough pores are formed, the cell will be killed.

## Proteins
Complement C5a (C5, P01031); Complement factor Bb (CFB, P00751); Complement component C8 alpha chain (C8A, P07357); Complement component C7 (C7, P10643); Complement component C6 (C6, P13671); Complement component C9 (C9, P02748); Complement C5b (C5, P01031); Complement C5 (C5, P01031); Complement factor B (CFB, P00751); Complement factor D (CFD, P00746); Properdin (CFP, P27918); Complement factor Ba (CFB, P00751); Complement C3 (C3, P01024); Complement C3a (C3, P01024); Complement C3b (C3, P01024)

## Metabolites
Magnesium; Water

## Steps
1. Transport: Complement C5b (Homo sapiens)_Complement component C6 (Homo sapiens)_Complement component C7 (Homo sapiens) (C7, C5, C6) [Cell Membrane] => Complement C5b (Homo sapiens)_Complement component C6 (Homo sapiens)_Complement component C7 (Homo sapiens) (C6, C5, C7) [Extracellular Space]

## Regulation
Complement C3 activates (+) Complement C3
Complement C3 activates (+) [Water:Complement C3]
Complement factor B activates (+) [Complement factor B:Complement C3:Water]
Water activates (+) [Water:Complement C3]
[Water:Complement C3] activates (+) [Complement factor B:Complement C3:Water]
[Complement factor B:Complement C3:Water] activates (+) [Complement factor B:Complement C3b]
Magnesium activates (+) [Complement factor B:Complement C3:Water]
[Complement factor B:Complement C3b] activates (+) [Complement factor B-b:Complement C3b]
[Complement factor B:Complement C3:Water] activates (+) Complement C3a (C3)
[Complement factor B-b:Complement C3b] activates (+) Complement factor B-a
Complement factor D (CFD) activates (+) [Complement factor B-b:Complement C3b]
Properdin activates (+) [Complement factor B-b:Complement C3b:Properdin]
[Complement factor B-b:Complement C3b] activates (+) [Complement factor B-b:Complement C3b:Properdin]
[Complement factor B-b:Complement C3b:Properdin] activates (+) [Properdin:Complement factor B-b:Complement C3b:Complement C5]
[Properdin:Complement factor B-b:Complement C3b:Complement C5] activates (+) [Properdin:Complement C5b:Complement factor B-b:Complement C3b:Complement component C6]
[Properdin:Complement factor B-b:Complement C3b:Complement C5] activates (+) Complement C5a (C5)
[Properdin:Complement C5b:Complement factor B-b:Complement C3b:Complement component C6] activates (+) [Complement C5b:Complement component C6:Complement component C7]
Complement component C6 activates (+) [Properdin:Complement C5b:Complement factor B-b:Complement C3b:Complement component C6]
[Complement C5b:Complement component C6:Complement component C7] activates (+) [Complement C5b:Complement component C6:Complement component C7:Complement component C8 ]
Complement component C7 activates (+) [Complement C5b:Complement component C6:Complement component C7]
[Complement C5b:Complement component C6:Complement component C7:Complement component C8 ] activates (+) [Complement C5b:Complement component C6:Complement component C7:Complement component C8 :Complement component C9]
Complement component C8  activates (+) [Complement C5b:Complement component C6:Complement component C7:Complement component C8 ]
Complement component C9 activates (+) [Complement C5b:Complement component C6:Complement component C7:Complement component C8 :Complement component C9]

## References
PMID 16424154, PMID 18419792, PMID 2579379, PMID 1238393, PMID 7539791, PMID 2249879, PMID 8181962, PMID 8225386, PMID 2972794